MNXR202830: reaction in the MetaNetX namespace

Reaction: bilirubin IXbeta (MNXM1100530) + NADP(+) (MNXM5) = biliverdin IXbeta (MNXM1100685) + H(+) (MNXM1) + NADPH (MNXM738702)
Mass and charge balanced.
Compounds:
- bilirubin IXbeta (MNXM1100530; chebi:228295), C33H34N4O6, charge -2, SMILES C=CC1=C(/C=C2/NC(=O)C(C=C)=C2C)NC(CC2=C(C)C(CCC(=O)[O-])=C(/C=C3/NC(=O)C(C)=C3CCC(=O)[O-])N2)=C1C
- NADP(+) (MNXM5; chebi:58349), C21H25N7O17P3, charge -3, SMILES NC(=O)C1=CC=C[N+]([C@@H]2O[C@H](COP(=O)([O-])OP(=O)([O-])OC[C@H]3O[C@@H](N4C=NC5=C4N=CN=C5N)[C@H](OP(=O)([O-])[O-])[C@@H]3O)[C@@H](O)[C@H]2O)=C1
- biliverdin IXbeta (MNXM1100685; chebi:136509), C33H32N4O6, charge -2, SMILES C=CC1=C(/C=C2\NC(=O)C(C=C)=C2C)NC(/C=C2\N=C(/C=C3\NC(=O)C(C)=C3CCC(=O)[O-])C(CCC(=O)[O-])=C2C)=C1C
- H(+) (MNXM1; mnx:PROTON), H, charge 1, SMILES [H+]
- NADPH (MNXM738702; chebi:57783), C21H26N7O17P3, charge -4, SMILES NC(=O)C1=CN([C@@H]2O[C@H](COP(=O)([O-])OP(=O)([O-])OC[C@H]3O[C@@H](N4C=NC5=C4N=CN=C5N)[C@H](OP(=O)([O-])[O-])[C@@H]3O)[C@@H](O)[C@H]2O)C=CC1

The same reaction in each source database:
- Rhea 78395: bilirubin IXbeta + NADP(+) = biliverdin IXbeta + NADPH + H(+)
